Pathway figure: Key cellular and molecular pathways regulating blood-brain barrier integrity
Paper: The role of brain vasculature in neurodegenerative disorders. Melanie D. Sweeney, et al. Nat Neurosci. 2018 Oct;21(10):1318-1331. PMC6198802, Figure 3
Text mining of the figure suggests these Homo sapiens genes: SHH, LRP1, SMAD4, VEGFA, PDGFRB, ANGPT1, TGFBR2, PTCH1, EPHB2, JAG1

Caption: BBB integrity is maintained by tight junction (TJ) and adherens junction (AJ) proteins between endothelial cells and low-level bulk flow transcytosis. Pericyte-endothelial cells crosstalk: Notch ligands-Notch3 receptor signaling promotes pericyte survival. Platelet-derived growth factor-BB (PDGF-BB) binds to PDGFRβ on pericytes causing pericyte survival, proliferation, and migration. Vascular endothelial growth factor-A (VEGFA) binds to endothelial VEGF receptor-2 (VEGFR2) mediating endothelial survival. Pericyte-derived notch ligands bind to endothelial Notch1 receptor which mediates BBB stability, as does endothelial sphingosine-1 phosphate (S1P). Transforming growth factor-β (TGFβ) and TGFβ receptor-2 (TGFβR2) signaling occurs bi-directionally between pericytes and endothelial cells. Pericyte-secreted angiopoietin-1 (Angpt1) binds Tie2 receptor on endothelial cells to promote proliferation. Astrocyte-endothelial cells crosstalk: Astrocyte-secreted APOE2 and APOE3, in contrast to APOE4, suppresses the pro-inflammatory signaling cyclophilin A-NFkB-matrix metalloproteinase-9 (MMP9) pathway in pericytes to maintain BBB stability. Similarly, astrocyte-produced laminin maintains BBB stability. Astrocyte-secreted sonic hedgehog (Shh) interacts with patched-1 (PTCH1) at the endothelium to further promote BBB stability. Smooth muscle cell (SMC)-endothelial cells crosstalk: Ephrin B2 (EphB2) on the endothelium promotes BBB stability. PDGF-BB binds PDGFRβ on SMCs to promote survival and migration. Endothelial-secreted jagged-1 (Jag-1) binds Notch3 to promote SMC maturation and survival. Neuron-endothelial cells crosstalk. Neuron secreted Wnt is a ligand of frizzled (FZD) at the endothelium that promotes endothelial cell differentiation.
